Reaction: H(+) + NADPH + dihydroxyacetone phosphate = NADP(+) + sn-glycerol 3-phosphate
Mass and charge balanced.

The same reaction in each source database:
- BiGG: Dihydroxyacetone phosphate + H+ + Nicotinamide adenine dinucleotide phosphate - reduced = Glycerol 3-phosphate + Nicotinamide adenine dinucleotide phosphate
- BiGG: Glycerol 3-phosphate + Nicotinamide adenine dinucleotide phosphate = Dihydroxyacetone phosphate + H+ + Nicotinamide adenine dinucleotide phosphate - reduced
- KEGG: sn-Glycerol 3-phosphate + NADP+ <=> Glycerone phosphate + NADPH + H+
- Rhea: sn-glycerol 3-phosphate + NADP(+) = dihydroxyacetone phosphate + NADPH + H(+)
- SABIO-RK: NADP+ + sn-Glycerol 3-phosphate = Glycerone phosphate + H+ + NADPH
- ModelSEED: NADP + Glycerol-3-phosphate = NADPH + H+ + Glycerone-phosphate
- VMH: Nicotinamide adenine dinucleotide phosphate + Glycerol 3-phosphate => Nicotinamide adenine dinucleotide phosphate - reduced + h + Dihydroxyacetone phosphate
- VMH: h + Nicotinamide adenine dinucleotide phosphate - reduced + Dihydroxyacetone phosphate => Nicotinamide adenine dinucleotide phosphate + Glycerol 3-phosphate

Names: Glycerol-3-phosphate dehydrogenase (NADP); Glycerol-3-phosphate dehydrogenase [NAD(P)]; sn-glycerol-3-phosphate:NADP+ 2-oxidoreductase; sn-Glycerol-3-phosphate:NADP+ 2-oxidoreductase; Glycerol-3-phosphate dehydrogenase (NAD(P)+)-(NADP); L-glycerol-3-phosphate:NAD(P) oxidoreductase; NAD(P)H-dependent dihydroxyacetone-phosphate reductase; R00844; glycerol 3-phosphate dehydrogenase (NADP); glycerol phosphate dehydrogenase (nicotinamide adenine dinucleotide (phosphate)); glycerol-3-phosphate dehydrogenase (NADP); glycerol-3-phosphate dehydrogenase (nad(p)+); glycerol-3-phosphate dehydrogenase [NAD(P)+]; glycerol-3-phosphate dehydrogenase [NAD(P)]; glycerol-3-phosphatedehydrogenase-NADP; sn-glycerol-3-phosphate:NAD(P)+ 2-oxidoreductase; GLYC3PDEHYDROGBIOSYN-RXN.d.araexp.NADP_NADPH; rxn349_g; glucose-6-phosphate dehydrogenase (NADP(+)); glycerol-3-phosphate dehydrogenase (NAD(+)); glycerol-3-phosphate dehydrogenase [NAD(P)(+)]; trans-1,2-dihydrobenzene-1,2-diol dehydrogenase
EC numbers: 1.1.1.49 (glucose-6-phosphate dehydrogenase (NADP(+))); 1.1.1.8 (glycerol-3-phosphate dehydrogenase (NAD(+))); 1.1.1.94 (glycerol-3-phosphate dehydrogenase [NAD(P)(+)]); 1.3.1.20 (trans-1,2-dihydrobenzene-1,2-diol dehydrogenase)
Source identifiers: BiGG G3PD2, BiGG G3PD2_1, KEGG R00844, Rhea 11096, SABIO-RK 1184, ModelSEED rxn00612, ModelSEED rxn27898, ModelSEED rxn31786, VMH G3PD2, VMH HMR_0478
MetaNetX MNXR99877
